A human disease entry

Genes:
  FLNA (filamin A)

The disease described above: Terminal osseous dysplasia
KEGG disease H02229
Also called: Terminal osseous dysplasia and pigmentary defects
Category: Congenital malformation

Terminal osseous dysplasia (TOD) is an X-linked dominant male-lethal disease characterized by skeletal dysplasia of the limbs, pigmentary defects of the skin, and recurrent digital fibroma with onset in female infancy. TOD is caused by a mutation in the FLNA gene.

Classification:
  Human diseases in ICD-11 classification > 20 Developmental anomalies > Multiple developmental anomalies or syndromes > LD24  Syndromes with skeletal anomalies as a major feature

Cross-references:
  ICD-11: LD24.8Y
  MeSH: C564554
  OMIM: 300244

References:
  Baroncini A et al. Terminal osseous dysplasia with pigmentary defects: clinical description of a new family. Am J Med Genet A 143A:51-7 (2007) doi:10.1002/ajmg.a.31557
  Sun Y et al. Terminal osseous dysplasia is caused by a single recurrent mutation in the FLNA gene. Am J Hum Genet 87:146-53 (2010) doi:10.1016/j.ajhg.2010.06.008
